(R,R)-butanediol dehydrogenase
EC 1.1.1.4
Class: Oxidoreductases > Acting on the CH-OH group of donors > With NAD+ or NADP+ as acceptor
Systematic name: (R,R)-butane-2,3-diol:NAD+ oxidoreductase
Also called: butyleneglycol dehydrogenase; D-butanediol dehydrogenase; D-(-)-butanediol dehydrogenase; butylene glycol dehydrogenase; diacetyl (acetoin) reductase; D-aminopropanol dehydrogenase; 1-amino-2-propanol dehydrogenase; 2,3-butanediol dehydrogenase; D-1-amino-2-propanol dehydrogenase; (R)-diacetyl reductase; (R)-2,3-butanediol dehydrogenase; D-1-amino-2-propanol:NAD+ oxidoreductase; 1-amino-2-propanol oxidoreductase; aminopropanol oxidoreductase

[Reaction]
- (R,R)-butane-2,3-diol + NAD+ = (R)-acetoin + NADH + H+

[Reactions in KEGG]
- (R,R)-Butane-2,3-diol + NAD+ <=> (R)-Acetoin + NADH + H+ (R02946)

[Substrates]
- (R,R)-butane-2,3-diol; NAD+

[Products]
- (R)-acetoin; NADH; H+

[Pathways]
- Butanoate metabolism (map00650)
- Biosynthesis of secondary metabolites (map01110)

[Comment]
- Also converts diacetyl into acetoin with NADH as reductant.

[Orthologs]
- (R,R)-butanediol dehydrogenase / meso-butanediol dehydrogenase / diacetyl reductase (BDH, butB, K00004): budding yeast BDH1, BDH2
- alcohol / (R,R)-butanediol / aldehyde dehydrogenase (adh, K28615)

[History]
- EC 1.1.1.4 created 1961 (EC 1.1.1.74 created 1972, incorporated 1976)

[References]
- STRECKER HJ and HARARY I. Bacterial butylene glycol dehydrogenase and diacetyl reductase. J Biol Chem 211:263-70 (1954) PMID:13211662
- TAYLOR MB and JUNI E. Stereoisomeric specificities of 2,3-butanediol dehydrogenases. Biochim Biophys Acta 39:448-57 (1960) PMID:13837186
